# RAF proto-oncogene serine/threonine-protein kinase with Phosphate (RAF proto-oncogene serine/threonine-protein kinase, RAF1, UniProt P04049)

Organism: Homo sapiens
Cofactors: Phosphate
EC: 2.7.11.1

## Function
Involved in the transduction of mitogenic signals from the cell membrane to the nucleus. Part of the Ras-dependent signaling pathway from receptors to the nucleus. Protects cells from apoptosis mediated by STK3

## Regulation
GTPase HRas with GTP activates (+) RAF proto-oncogene serine/threonine-protein kinase with Phosphate
RAF proto-oncogene serine/threonine-protein kinase with Phosphate activates (+) Active Dual specificity mitogen-activated protein kinase kinase 1